# Adafosbuvir (USAN)
KEGG drug D11364

## Properties
  Formula: C22H29FN3O10P
  Exact mass: 545.1575
  Mol weight: 545.4519

## Efficacy
  Antiviral

## Targets
  HCV NS5B polymerase

## Pathways of the targets
  Viral genome structure (ko03230)
  Viral replication (ko03240)
  Hepatitis C (ko05160)

## Classification
  Antimicrobials > Antivirals > Genome replication inhibitor > HCV NS5A/NS5B inhibitor

## Comment
  Treatment of hepatitis C virus infection

## Cross-references
  CAS: 1613589-09-5
  PubChem: 384585342
